Ligand: epi-1
Organism: Caenorhabditis elegans
Protein name: Laminin-like protein epi-1

Receptors in cell-cell communication lists:
- ina-1 (Integrin alpha ina-1): listed by Armingol 2022; Cell adhesion; ecm-component; Laminin to Integrin; literature supported
- pat-2 (Integrin alpha pat-2): listed by Armingol 2022; Cell adhesion; ecm-component; Laminin to Integrin; literature supported
- pat-3 (Integrin beta pat-3): listed by Armingol 2022; Cell adhesion; ecm-component; Laminin to Integrin; literature supported